Pathway figure: Long chain polyunsaturated fatty acid biosynthetic pathway
Paper: Impact of Genotype on EPA and DHA Status and Responsiveness to Increased Intakes. Anne Marie Minihane. Nutrients. 2016 Mar;8(3):123. PMC4808853, F2
Candidate Homo sapiens genes, from OCR of the figure and alias matching: FADS2, FADS1, ELOVL5, ELOVL2
Candidate Mus musculus genes, from OCR of the figure and alias matching: Fads2, Fads1, Elovl5, Elovl2, El5
